Type: complex
Organism: Homo sapiens

Targets:
1. [this complex] up-regulates the quantity of AMP (small molecule) by chemical modification. PMID 20223217
2. [this complex] up-regulates the quantity of Phe-tRNA(Phe) (small molecule) by chemical modification. PMID 20223217
3. [this complex] up-regulates the quantity of diphosphate(3-) (small molecule) by chemical modification. PMID 20223217
4. [this complex] down-regulates the quantity of ATP(4-) (small molecule) by chemical modification. PMID 20223217
5. [this complex] down-regulates the quantity of phenylalanine (small molecule) by chemical modification. PMID 20223217
6. [this complex] down-regulates the quantity of tRNA(Phe) (small molecule) by chemical modification. PMID 20223217

Regulator: Phenylalanyl-tRNA synthetase
Identifier: SIGNOR-C473
Members: FARSB, FARSA